Tetraethyl Lead
Sus scrofa, Comparative Toxicogenomics Database, MeSH D013756

Effects on cell and tissue processes:
- Tetraethyl Lead results in decreased aerobic electron transport chain, in Lung, Mitochondria (PMID 20158383)
- Tetraethyl Lead results in decreased positive regulation of mitochondrial depolarization, in Lung, Mitochondria (PMID 20158383)
- Tetraethyl Lead results in decreased positive regulation of mitochondrial membrane potential, in Lung, Mitochondria (PMID 20158383)
